UcdE, Prenyltransferase (MITE MITE0000489; uniprot A0A0C1C2W0, genpept KIA75360.1)

Organism: Aspergillus ustus 3.3904
Cluster: uscandidusin A  (MIBiG BGC0003077)
p-Terphenyl prenyltransferase

Reaction 1: prenylation. Prenylation of ortho-dihydroxyphenyl moiety
  COc1cc(-c2ccc(O)c(O)c2)c(OC)c(O)c1-c1ccc(O)c(O)c1 => COc1cc(-c2ccc(O)c(O)c2CC=C(C)C)c(OC)c(O)c1-c1ccc(O)c(O)c1 (Prenylation of dihydroxyterphenyllin to yield usterphenyllin B (native reaction).)
  COc1cc(-c2ccc(O)c(O)c2CC=C(C)C)c(OC)c(O)c1-c1ccc(O)c(O)c1 => COc1cc(-c2ccc(O)c(O)c2CC=C(C)C)c(OC)c(O)c1-c1cc(O)c(O)c(CC=C(C)C)c1 (Prenylation of usterphenyllin B to yield usterphenyllin A (native reaction).)
  COc1cc(-c2ccc(O)c(O)c2CC=C(C)C)c(OC)c(O)c1-c1ccc(O)c(O)c1 => COc1cc(-c2ccc(O)c(O)c2CC=C(C)C)c(OC)c(O)c1-c1ccc(O)c(O)c1CC=C(C)C (Prenylation of usterphenyllin B to yield bisprenylated derivative.)
  O=c1c(O)c(-c2ccc(O)c(O)c2)oc2cc(O)cc(O)c12 => CC(C)=CCc1c(-c2oc3cc(O)cc(O)c3c(=O)c2O)ccc(O)c1O (Prenylation of quercetin.)
  O=c1cc(-c2ccc(O)c(O)c2)oc2cc(O)cc(O)c12 => CC(C)=CCc1c(-c2cc(=O)c3c(O)cc(O)cc3o2)ccc(O)c1O (Prenylation of luteolin.)
  O=c1c(O)c(-c2ccc(O)c(O)c2)oc2cc(O)ccc12 => CC(C)=CCc1c(-c2oc3cc(O)ccc3c(=O)c2O)ccc(O)c1O (Prenylation of fisetin.)
  O=c1cc(-c2ccc(O)c(O)c2)oc2ccccc12 => CC(C)=CCc1c(-c2cc(=O)c3ccccc3o2)ccc(O)c1O (Prenylation of 3',4'-dihydroxyflavone.)
  O=c1oc2cc(O)ccc2c2cc(O)c(O)cc12 => CC(C)=CCc1c(O)c(O)cc2c(=O)oc3cc(O)ccc3c12 (Prenylation of urolithin C.)
  Oc1cc2ccccc2cc1O => CC(C)=CCc1c(O)c(O)cc2ccccc12 (Prenylation of 2,3-Dihydroxynaphthalene.)
  reaction SMARTS: [#6:1]1:[#6:2](-[#8:3]):[#6:4](-[#8:5]):[#6:6]:[#6:7]:[#6:8]:1>>[#6:6]1:[#6:7]:[#6:8]:[#6:1](-[#6]-[#6]=[#6](-[#6])-[#6]):[#6:2](-[#8:3]):[#6:4]:1-[#8:5]
  evidence: In vitro assay; doi:10.1021/acs.jafc.6c03303

References: doi:10.1021/acs.jafc.6c03303